Organism: Homo sapiens
Source: OmniPath curated transcription factor targets

Targets, with the resources that list them (5):
- CCNA2 (cyclin A2): TRRUST; PMID 8642699
- MYC (MYC proto-oncogene, bHLH transcription factor): TRRUST; PMID 17132729, 9797456
- H2AC8 (H2A clustered histone 8): TRRUST; PMID 8628255
- TFDP1 (transcription factor Dp-1): TRRUST; PMID 8223441
- BRCA1 (BRCA1 DNA repair associated): TRRUST; PMID 17106239

Transcription factor: RBL1 (RB transcriptional corepressor like 1)
